Target: HAO2
Organism: Homo sapiens
Identifier: Q9NYQ3
Protein name: 2-Hydroxyacid oxidase 2

Regulation collected from pathway and interaction resources:
AR (Androgen receptor) regulates transcription of HAO2 [HTRIdb; PMID 20610535]

Intercellular roles and location: intracellular